Reaction: 1,2-Diacyl-3-O-galactosyl-sn-glycerol(14:0/16:1(9Z)) + 2 H2O = Galactosylglycerol + (9Z)-hexadecenoate + tetradecanoate
Not balanced or not checked.
Compounds:
- 1,2-Diacyl-3-O-galactosyl-sn-glycerol(14:0/16:1(9Z)) (MNXM1093363; biggM:mgdg1401619Z)
- H2O (WATER; mnx:WATER), H2O, charge 0, SMILES [H]O[H]
- Galactosylglycerol (MNXM1102734; biggM:ggl)
- (9Z)-hexadecenoate (MNXM1107900; chebi:32372), C16H29O2, charge -1, SMILES CCCCCC/C=C\CCCCCCCC(=O)[O-]
- tetradecanoate (MNXM314; chebi:30807), C14H27O2, charge -1, SMILES CCCCCCCCCCCCCC(=O)[O-]

The same reaction in each source database:
- BiGG: Galactosylglycerol C9H18O8 + 2 H+ + Hexadecenoate (n-C16:1) + Tetradecanoate (n-C14:0) = 2 H2O H2O + 1,2-Diacyl-3-O-galactosyl-sn-glycerol(14:0/16:1(9Z))

Names: Galactolipid acylhydrolase (MGDG)(14:0/16:1(9Z))

Source identifiers: BiGG MGDGH_MYRS_HDE_h
MetaNetX MNXR159647
